# LASS6, ceramide synthase 6 (Macaca mulatta)

Lipid-related gene in the LIPID MAPS Proteome Database (LMP014291). Gene ID 704953. UniProt F7FW69.

Synonyms: CERS6;
Alternate names: ceramide synthase 6; LAG1 homolog, ceramide synthase 6; LAG1 longevity assurance homolog 6;
Map Location: chromosome:12
Similarity: Contains TLC (TRAM/LAG1/CLN8) domain.
Subcellular Location: Nucleus
KEGG pathways: Ceramide biosynthesis; Metabolic pathways; Sphingolipid metabolism; Sphingosine biosynthesis
GO function: DNA binding (IEA)
GO component: integral component of membrane (IEA); nucleus (IEA)
Domains: Homeobox domain; Homeodomain-like; Longevity assurance, LAG1/LAC1; TRAM/LAG1/CLN8 homology domain